Pathway figure: Innate immune memory and homeostasis may be conferred through crosstalk between the TLR3 and TLR7 pathways
Paper: Innate immune memory and homeostasis may be conferred through crosstalk between the TLR3 and TLR7 pathways. Bing Liu, et al. Sci Signal. ;9(436):ra70-ra70. PMC5087126, F2
Automatic matches of the figure's words to Homo sapiens gene names (unchecked): IFNAR2, TYK2, JAK1, TLR3, TLR7, MYD88, IRAK4, TRAF6, TRAF3, IRAK1, TRADD, STAT2, RELB, STAT3, TAB3, TBK1, IRF7, IRF5, IRF9, IRF3, CSF3

Caption: TLR3 recognizes dsRNA [and analogs, such as poly(I:C)] derived from viruses or virus-infected cells and induces the antiviral immune response by promoting the production of type I IFNs and inflammatory cytokines (for example, IL-6 and IL-12p40) through the TRIF-dependent pathway. TLR7 recognizes ssRNA (and analogs, such as R848) and induces the production of type I IFNs and cytokines through the MyD88-dependent pathway. IRF3 and IRF5/7, which are activated by the TLR3 and TLR7 pathways, respectively, lead to the production of type I IFNs. The activation of both NF-κB and AP-1 by both pathways leads to the production of inflammatory cytokines. The detailed reaction schemas are shown in .
